# GHR (Cytokine Type 1 receptors)
Organism: Homo sapiens
Source: HPMR, subclass

Members (2):
1. IL4R, LEPR